Reaction: CTP (MNXM1103718) + 8-amino-3,8-dideoxy-alpha-D-manno-octulosonate (MNXM146993) = diphosphate (MNXM11) + CMP-8-amino-3,8-dideoxy-alpha-D-manno-oct-2-ulosonate (MNXM148163)
Mass and charge balanced.
Compounds:
- CTP (MNXM1103718; chebi:37563), C9H12N3O14P3, charge -4, SMILES NC1=NC(=O)N([C@@H]2O[C@H](COP(=O)([O-])OP(=O)([O-])OP(=O)([O-])[O-])[C@@H](O)[C@H]2O)C=C1
- 8-amino-3,8-dideoxy-alpha-D-manno-octulosonate (MNXM146993; chebi:87091), C8H15NO7, charge 0, SMILES [NH3+]C[C@@H](O)[C@H]1O[C@@](O)(C(=O)[O-])C[C@@H](O)[C@H]1O
- diphosphate (MNXM11; chebi:33019), HO7P2, charge -3, SMILES [H]OP(=O)([O-])OP(=O)([O-])[O-]
- CMP-8-amino-3,8-dideoxy-alpha-D-manno-oct-2-ulosonate (MNXM148163; chebi:91089), C17H26N4O14P, charge -1, SMILES NC1=NC(=O)N([C@@H]2O[C@H](COP(=O)([O-])O[C@]3(C(=O)[O-])C[C@@H](O)[C@@H](O)[C@@H]([C@H](O)C[NH3+])O3)[C@@H](O)[C@H]2O)C=C1

The same reaction in each source database:
- MetaCyc: 8-amino-3,8-dideoxy-alpha-D-manno-octulosonate + CTP => CMP-8-amino-3,8-dideoxy-alpha-D-manno-octulosonate + diphosphate
- Rhea: 8-amino-3,8-dideoxy-alpha-D-manno-octulosonate + CTP = CMP-8-amino-3,8-dideoxy-alpha-D-manno-oct-2-ulosonate + diphosphate
- ModelSEED: CTP + 8-amino-3,8-dideoxy-D-manno-2-octulosonate = PPi + H+ + CMP-8-amino-3,8-dideoxy-alpha-D-manno-octulosonate

Names: 8-amino-3,8-dideoxy-manno-octulosonate cytidylyltransferase
EC numbers: 2.7.7.90 (8-amino-3,8-dideoxy-manno-octulosonate cytidylyltransferase)
Source identifiers: MetaCyc RXN-16748, Rhea 49284, ModelSEED rxn44685
MetaNetX MNXR120349
